Caption: Oxidative stress and vascular implications in metabolic syndrome. Metabolic syndrome (MS) is characterized by risk factors having tissue oxidative stress (OS) as hallmark. Indeed, they are characterized by increased release and accumulation of proinflammatory mediators, such as free fatty acids (FFAs), high glucose levels, advanced glycation end-products (AGE), cytokines, and angiotensin II, as well as to the activation proinflammatory signals linked to the stimulation of protein kinase C (PKC) and polyol pathways. These conditions boost the increase in reactive oxygen (ROS) and nitrogen species (RNS) formation in tissues and in the vasculature through the activation of the related producing enzymes in the cytosol as well as in the mitochondria. The cytosolic enzymes include the different isoforms of NADPH oxidase (NOXs), nitric oxide synthase (NOS), cyclooxygenase (COX), xanthine oxidase, protein kinase C (PKC), uncoupled endothelial NOS (eNOS), and myeloperoxidase (MPO). Other potential sources of ROS and RNS are the oxidized RBCs (oxRBCs) and the increased NADH amounts. The former, forming in the vasculature under significant OS conditions, behave as prooxidant cells able also to release oxidant species. The latter, increased at expenses of NADPH under hyperglycemic conditions, can induce mitochondrial deregulation and ROS formation. Noteworthy for the MS-associated cardiovascular complications is the reduction in •NO bioavailability in the vasculature, notwithstanding the NOS upregulation. Indeed, the simultaneous increase in the concentration of •NO and O2• allows these radicals to react fast generating the strong oxidant peroxynitrite (ONOO−), which deeply affects intracellular redox chemistry. The MS-associated diseases are also characterized by the downregulation of the antioxidant systems, including the depletion of GSH concentration and the decrease of the activity of the detoxifying enzymes, such as superoxide dismutase (SOD), catalase (Cat), glutathione peroxidase (Gpx), glutathione reductase (GR), and the couple constituted by thioredoxin (Trx) and thioredoxin reductase (TrxR). In addition, as in a vicious cycle, the increased ROS and RNS formation can further worse MS-related diseases by affecting in turn the intracellular pathway generating the proinflammatory mediators, as well as decrease the activity of the antioxidant systems. All these conditions result in the irreversible accumulation of oxidation products in proteins, lipids, and sugars, which allow the impairment of intracellular redox signaling and detrimentally affect vascular biology by promoting vascular inflammation, endothelial dysfunction, and vascular remodeling. These alterations underlie the typical MS-associated cardiovascular complications, such as coronary atherosclerotic disease, arterial hypertension, left ventricular hypertrophy, diastolic dysfunction, coronary microvascular disease, and autonomic dysfunction.
Paper: Biomarkers of Oxidative Stress in Metabolic Syndrome and Associated Diseases. Rosa Vona, et al. Oxid Med Cell Longev. 2019;2019:8267234. PMC6525823, F1
Pathway figure: Oxidative stress and vascular implications in metabolic syndrome
